Pathway figure: The mevalonate pathway for biosynthesis of isopentenyl diphosphate
Paper: Enterococcus faecalis phosphomevalonate kinase. Stephanie S. Doun, et al. Protein Sci. 2005 May;14(5):1134-1139. PMC2253259, F1

Caption: The mevalonate pathway for biosynthesis of isopentenyl diphosphate. Three acetyl-CoA units are linked successively by acetoacetyl-CoA thiolase and HMG-CoA synthase to form 3-hydroxy-3-methylglutaryl co-enzyme A (HMG-CoA). Reductive deacylation of HMG-CoA by HMG-CoA reductase forms mevalonate, which undergoes three phosphorylations catalyzed by mevalonate kinase, phosphomevalonate kinase, and diphosphomevalonate decarboxylase, forming IPP. Isomerization of IPP to di-methylallyl diphosphate, catalyzed by isopentenyl diphosphate isomerase (data not shown) provides the “building blocks” for the synthesis of all isoprenoids.
